OptFlux repository model iWV1314: Alanine/aspartate and asparagine metabolism
Organism: an organism that the file does not name
40 reactions and 27 genes.

- transfer RNA + ATP_C10H16N5O13P3 + L-asparagine_C4H8N2O3 -> diphosphate_H4O7P2 + L-asparaginyl-tRNA(Asn) + AMP_C10H14N5O7P in the mitochondria. Asparaginyl-tRNA synthetase (EC 6.1.1.22), encoded by AO090005001286.
- stearoyl-CoA_C39H70N7O17P3S + carnitine_C7H15NO3 <-> coenzyme A_C21H36N7O16P3S + stearoyl-carnitine_C25H50NO4 in the mitochondria. Carnitine O-acyltransferase (EC 2.3.1.7), encoded by AO090001000295.
- stearoyl-CoA_C39H70N7O17P3S + carnitine_C7H15NO3 <-> coenzyme A_C21H36N7O16P3S + stearoyl-carnitine_C25H50NO4 in the mitochondria. Carnitine O-acyltransferase (EC 2.3.1.7), encoded by AO090026000404.
- lauroyl-CoA_C33H58N7O17P3S + carnitine_C7H15NO3 <-> coenzyme A_C21H36N7O16P3S + dodecanoyl-carnitine in the mitochondria. Carnitine O-acyltransferase (EC 2.3.1.7), encoded by AO090026000404.
- lauroyl-CoA_C33H58N7O17P3S + carnitine_C7H15NO3 <-> coenzyme A_C21H36N7O16P3S + dodecanoyl-carnitine in the mitochondria. Carnitine O-acyltransferase (EC 2.3.1.7), encoded by AO090001000295.
- carnitine_C7H15NO3 + myristoyl-CoA_C35H62N7O17P3S <-> coenzyme A_C21H36N7O16P3S + myristoyl-carnitine_C21H42NO4 in the mitochondria. Carnitine O-acyltransferase (EC 2.3.1.7), encoded by AO090026000404.
- carnitine_C7H15NO3 + myristoyl-CoA_C35H62N7O17P3S <-> coenzyme A_C21H36N7O16P3S + myristoyl-carnitine_C21H42NO4 in the mitochondria. Carnitine O-acyltransferase (EC 2.3.1.7), encoded by AO090001000295.
- palmitoyl-CoA_C37H66N7O17P3S + carnitine_C7H15NO3 <-> coenzyme A_C21H36N7O16P3S + palmitoyl-carnitine_C23H46NO4 in the mitochondria. Carnitine O-acyltransferase (EC 2.3.1.7), encoded by AO090001000295.
- palmitoyl-CoA_C37H66N7O17P3S + carnitine_C7H15NO3 <-> coenzyme A_C21H36N7O16P3S + palmitoyl-carnitine_C23H46NO4 in the mitochondria. Carnitine O-acyltransferase (EC 2.3.1.7), encoded by AO090026000404.
- D-alanine_C3H7NO2 <-> L-alanine_C3H7NO2 in the cytosol. Alanine racemase (EC 5.1.1.1), encoded by ZY110993.
- transfer RNA + L-alanine_C3H7NO2 + ATP_C10H16N5O13P3 -> AMP_C10H14N5O7P + diphosphate_H4O7P2 + L-alanyl-tRNA(Ala) in the cytosol. Alanyl-tRNA synthetase (EC 6.1.1.7), encoded by AO090103000001.
- pyruvate_C3H4O3 + L-glutamate_C5H9NO4 <-> L-alanine_C3H7NO2 + 2-oxoglutarate_C5H6O5 in the cytosol. Alanine aminotransferase (EC 2.6.1.2), encoded by AO090003000164.
- L-glutamate_C5H9NO4 + oxaloacetate_C4H4O5 <-> L-aspartate_C4H7NO4 + 2-oxoglutarate_C5H6O5 in the cytosol. Aspartate transaminase (EC 2.6.1.1), encoded by AO090012000899.
- L-glutamate_C5H9NO4 + oxaloacetate_C4H4O5 <-> L-aspartate_C4H7NO4 + 2-oxoglutarate_C5H6O5 in the cytosol. Aspartate transaminase (EC 2.6.1.1), encoded by AO090120000135.
- L-glutamate_C5H9NO4 + oxaloacetate_C4H4O5 <-> L-aspartate_C4H7NO4 + 2-oxoglutarate_C5H6O5 in the cytosol. Aspartate transaminase (EC 2.6.1.1), encoded by AO090003000931.
- transfer RNA + L-aspartate_C4H7NO4 + ATP_C10H16N5O13P3 -> AMP_C10H14N5O7P + diphosphate_H4O7P2 + L-aspartyl-tRNA(Asp) in the cytosol. Aspartyl-tRNA synthetase (EC 6.1.1.12), encoded by AO090023000726.
- H2O_H2O + L-aspartate_C4H7NO4 + oxygen -> NH3_H3N + hydrogen peroxide_H2O2 + oxaloacetate_C4H4O5 in the cytosol. L-amino-acid oxidase (EC 1.4.3.2), encoded by AO090010000640.
- L-aspartate_C4H7NO4 + NH3_H3N + ATP_C10H16N5O13P3 -> AMP_C10H14N5O7P + L-asparagine_C4H8N2O3 + diphosphate_H4O7P2 in the cytosol. Asparagine synthetase (EC 6.3.1.1), encoded by AO090009000460.
- transfer RNA + L-asparagine_C4H8N2O3 + ATP_C10H16N5O13P3 -> AMP_C10H14N5O7P + L-asparaginyl-tRNA(Asn) + diphosphate_H4O7P2 in the cytosol. Asparaginyl-tRNA synthetase (EC 6.1.1.22), encoded by AO090001000680.
- L-asparagine_C4H8N2O3 -> L-aspartate_C4H7NO4 + NH3_H3N in the cytosol. Asparaginase (EC 3.5.1.1), encoded by AO090003000216.
- H2O_H2O + L-aspartate_C4H7NO4 + oxygen -> NH3_H3N + hydrogen peroxide_H2O2 + oxaloacetate_C4H4O5 in the cytosol. L-amino-acid oxidase (EC 1.4.3.2), encoded by AO090010000405.
- transfer RNA + L-aspartate_C4H7NO4 + ATP_C10H16N5O13P3 -> AMP_C10H14N5O7P + diphosphate_H4O7P2 + L-aspartyl-tRNA(Asp) in the cytosol. Aspartyl-tRNA synthetase (EC 6.1.1.12), encoded by AO090026000603.
- transfer RNA + L-aspartate_C4H7NO4 + ATP_C10H16N5O13P3 -> AMP_C10H14N5O7P + diphosphate_H4O7P2 + L-aspartyl-tRNA(Asp) in the cytosol. Aspartyl-tRNA synthetase (EC 6.1.1.12), encoded by AO090005000838.
- L-aspartate_C4H7NO4 + ATP_C10H16N5O13P3 + L-glutamine_C5H10N2O3 -> AMP_C10H14N5O7P + L-glutamate_C5H9NO4 + L-asparagine_C4H8N2O3 + diphosphate_H4O7P2 in the cytosol. Asparagine synthase (glutamine-hydrolysing) (EC 6.3.5.4), encoded by AO090103000353.
- L-asparagine_C4H8N2O3 -> L-aspartate_C4H7NO4 + NH3_H3N in the cytosol. Asparaginase (EC 3.5.1.1), encoded by AO090005000816.
- L-aspartate_C4H7NO4 + ATP_C10H16N5O13P3 + L-glutamine_C5H10N2O3 -> AMP_C10H14N5O7P + L-glutamate_C5H9NO4 + L-asparagine_C4H8N2O3 + diphosphate_H4O7P2 in the cytosol. Asparagine synthase (glutamine-hydrolysing) (EC 6.3.5.4), encoded by AO090023000896.
- L-aspartate_C4H7NO4 + ATP_C10H16N5O13P3 + L-glutamine_C5H10N2O3 -> AMP_C10H14N5O7P + L-glutamate_C5H9NO4 + L-asparagine_C4H8N2O3 + diphosphate_H4O7P2 in the cytosol. Asparagine synthase (glutamine-hydrolysing) (EC 6.3.5.4), encoded by AO090120000180.
- L-aspartate_C4H7NO4 + ATP_C10H16N5O13P3 -> ADP_C10H15N5O10P2 + 4-phospho-L-aspartate_C4H8NO7P in the cytosol. Aspartokinase (EC 2.7.2.4), encoded by AO090009000702.
- NADPH_C21H30N7O17P3 + 4-phospho-L-aspartate_C4H8NO7P -> phosphate_H3O4P + L-aspartate 4-semialdehyde_C4H7NO3 + NADP(+)_C21H28N7O17P3 in the cytosol. Aspartate-semialdehyde dehydrogenase (EC 1.2.1.11), encoded by AO090020000314.
- carnitine_C7H15NO3 + lauroyl-CoA_C33H58N7O17P3S <-> dodecanoyl-carnitine + coenzyme A_C21H36N7O16P3S in the cytosol. Carnitine O-acyltransferase (EC 2.3.1.7), encoded by AO090026000404.
- carnitine_C7H15NO3 + palmitoyl-CoA_C37H66N7O17P3S <-> palmitoyl-carnitine_C23H46NO4 + coenzyme A_C21H36N7O16P3S in the cytosol. Carnitine O-acyltransferase (EC 2.3.1.7), encoded by AO090026000404.
- carnitine_C7H15NO3 + myristoyl-CoA_C35H62N7O17P3S <-> myristoyl-carnitine_C21H42NO4 + coenzyme A_C21H36N7O16P3S in the cytosol. Carnitine O-acyltransferase (EC 2.3.1.7), encoded by AO090026000404.
- stearoyl-CoA_C39H70N7O17P3S + carnitine_C7H15NO3 <-> coenzyme A_C21H36N7O16P3S + stearoyl-carnitine_C25H50NO4 in the cytosol. Carnitine O-acyltransferase (EC 2.3.1.7), encoded by AO090026000404.
- H2O_H2O + oxygen + D-aspartate_C4H7NO4 -> NH3_H3N + hydrogen peroxide_H2O2 + oxaloacetate_C4H4O5 in the cytosol. D-aspartate oxidase (EC 1.4.3.1), encoded by AO090026000714.
- cysteine-[enzyme] + L-cysteine_C3H7NO2S -> S-sulfanylcysteine-[enzyme] + L-alanine_C3H7NO2 in the mitochondria. Cysteine desulfurase (EC 2.8.1.7), encoded by AO090020000619.
- pyruvate_C3H4O3 + L-glutamate_C5H9NO4 <-> L-alanine_C3H7NO2 + 2-oxoglutarate_C5H6O5 in the mitochondria. Alanine aminotransferase (EC 2.6.1.2), encoded by AO090003000164.
- oxaloacetate_C4H4O5 + L-glutamate_C5H9NO4 <-> L-aspartate_C4H7NO4 + 2-oxoglutarate_C5H6O5 in the mitochondria. Aspartate transaminase (EC 2.6.1.1), encoded by AO090120000135.
- oxaloacetate_C4H4O5 + L-glutamate_C5H9NO4 <-> L-aspartate_C4H7NO4 + 2-oxoglutarate_C5H6O5 in the mitochondria. Aspartate transaminase (EC 2.6.1.1), encoded by AO090003001171.
- oxaloacetate_C4H4O5 + L-glutamate_C5H9NO4 <-> L-aspartate_C4H7NO4 + 2-oxoglutarate_C5H6O5 in the mitochondria. Aspartate transaminase (EC 2.6.1.1), encoded by AO090011000679.
- transfer RNA + ATP_C10H16N5O13P3 + L-aspartate_C4H7NO4 -> diphosphate_H4O7P2 + L-aspartyl-tRNA(Asp) + AMP_C10H14N5O7P in the mitochondria. Aspartyl-tRNA synthetase (EC 6.1.1.12), encoded by AO090005000838.

Genes: AO090005001286, AO090023000726, AO090010000640, AO090010000405, AO090001000295, AO090026000404, AO090005000838, AO090026000603, AO090103000001, AO090001000680, ZY110993, AO090026000714, AO090020000619, AO090003000216, AO090005000816, AO090103000353, AO090023000896, AO090120000180, AO090009000460, AO090020000314, AO090009000702, AO090120000135, AO090003001171, AO090011000679, AO090003000164, AO090012000899, AO090003000931